Aminoimidazole Carboxamide
Rattus norvegicus, Comparative Toxicogenomics Database, MeSH D000620

Aminoimidazole Carboxamide analog results in increased expression of protein:
- Arg1, Il10, Tnf (PMID 19853624)

Interactions in context:
- Aminoimidazole Carboxamide analog promotes the reaction [Lipopolysaccharides results in increased expression of ARG1 protein] (PMID 19853624)
- Aminoimidazole Carboxamide analog inhibits the reaction [Lipopolysaccharides results in increased expression of IL10 protein] (PMID 19853624)
- dorsomorphin inhibits the reaction [Aminoimidazole Carboxamide analog inhibits the reaction [Lipopolysaccharides results in increased expression of IL10 protein]] (PMID 19853624)
- Aminoimidazole Carboxamide analog promotes the reaction [Lipopolysaccharides results in increased expression of IL1B protein] (PMID 19853624)
- dorsomorphin inhibits the reaction [Aminoimidazole Carboxamide promotes the reaction [Lipopolysaccharides results in increased expression of IL1B protein]] (PMID 19853624)
- Aminoimidazole Carboxamide analog inhibits the reaction [Lipopolysaccharides results in increased expression of IL6 protein] (PMID 19853624)
- Aminoimidazole Carboxamide analog inhibits the reaction [Lipopolysaccharides results in increased expression of NOS2 protein] (PMID 19853624)
- [Aminoimidazole Carboxamide analog co-treated with Lipopolysaccharides] results in increased expression of PPARGC1A protein (PMID 19853624)
- Aminoimidazole Carboxamide analog promotes the reaction [Lipopolysaccharides results in increased expression of PPARGC1A protein] (PMID 19853624)
- dorsomorphin inhibits the reaction [Aminoimidazole Carboxamide analog promotes the reaction [Lipopolysaccharides results in increased expression of PPARGC1A protein]] (PMID 19853624)
- [Aminoimidazole Carboxamide analog co-treated with Lipopolysaccharides] results in increased expression of RELA protein (PMID 19853624)
- Aminoimidazole Carboxamide analog inhibits the reaction [Lipopolysaccharides results in increased expression of RELA protein] (PMID 19853624)
- [Lipopolysaccharides co-treated with Aminoimidazole Carboxamide analog] results in increased expression of TGFB1 protein (PMID 19853624)
- Aminoimidazole Carboxamide inhibits the reaction [Lipopolysaccharides results in increased expression of TNF protein] (PMID 19853624)
- [dorsomorphin co-treated with Aminoimidazole Carboxamide analog] inhibits the reaction [Lipopolysaccharides results in increased expression of TNF protein] (PMID 19853624)
